Schematic diagram illustrates targeting strategies for the NFAT1-MDM2-p53 pathway
Experimental Therapy of Advanced Breast Cancer: Targeting NFAT1–MDM2–p53 Pathway. Jiang-Jiang Qin, et al. Prog Mol Biol Transl Sci. 2017;151:195-216. PMC6663080, Fig. 4

The schematic diagram illustrates targeting strategies for the NFAT1-MDM2-p53 pathway. To effectively inhibit NFAT1’s expression and activity, three targeting strategies have been proposed: (1) blocking NFAT1-MDM2 DNA binding, (2) promoting NFAT1 phosphorylation and/or inhibiting NFAT1 dephosphorylation, and (3) directly destabilizing NFAT1 protein. To effectively inhibit MDM2’s expression and activity, three targeting strategies have been proposed: (4) blocking MDM2-p53 interaction, (5) promoting MDM2 autoubiquitination and proteasomal degradation, and (6) directly inhibiting MDM2 expression. Small molecules that can dually inhibit NFAT1-MDM2 may be developed using these targeting strategies.

Possible Homo sapiens genes, matched automatically to the figure's text: PPP3R1, PPP3CC, PPP3CB, NFAT5, NFATC1, PPP3R2, MDM2, NFATC4, NFATC2, NFATC3, TP53, PPP3CA
